Left side:
- octan-1-ol: CHEBI:16188; formula C8H18O, charge 0; SMILES CCCCCCCCO
- (9Z)-octadecenoyl-CoA [oleoyl-CoA(4−)]: CHEBI:57387; formula C39H64N7O17P3S, charge -4; SMILES CCCCCCCC/C=C\CCCCCCCC(=O)SCCNC(=O)CCNC(=O)[C@H](O)C(C)(C)COP(=O)([O-])OP(=O)([O-])OC[C@H]1O[C@@H](n2cnc3c(N)ncnc32)[C@H](O)[C@@H]1OP(=O)([O-])[O-]
Right side:
- octyl (Z)-octadec-9-enoate: CHEBI:747033; formula C26H50O2, charge 0
- CoA [coenzyme A(4−)]: CHEBI:57287; formula C21H32N7O16P3S, charge -4; SMILES CC(C)(COP(=O)([O-])OP(=O)([O-])OC[C@H]1O[C@@H](n2cnc3c(N)ncnc32)[C@H](O)[C@@H]1OP(=O)([O-])[O-])[C@@H](O)C(=O)NCCC(=O)NCCS
Status: approved, chemically balanced.

Literature: PMID:17323080

These participants make up RHEA:86655: octan-1-ol + (9Z)-octadecenoyl-CoA = octyl (Z)-octadec-9-enoate + CoA
Specific form of: a medium-chain primary fatty alcohol + a fatty acyl-CoA = a medium-chain alcohol wax ester + CoA (RHEA:85935)
